Equation: propan-2-ol + NADP(+) = acetone + NADPH + H(+)
Participants:
- propan-2-ol: CHEBI:17824; formula C3H8O, charge 0; SMILES CC(C)O
- NADP(+) [NADP(3−)]: CHEBI:58349; formula C21H25N7O17P3, charge -3; SMILES NC(=O)c1ccc[n+]([C@@H]2O[C@H](COP(=O)([O-])OP(=O)([O-])OC[C@H]3O[C@@H](n4cnc5c(N)ncnc54)[C@H](OP(=O)([O-])[O-])[C@@H]3O)[C@@H](O)[C@H]2O)c1
- acetone: CHEBI:15347; formula C3H6O, charge 0; SMILES CC(C)=O
- NADPH [NADPH(4−)]: CHEBI:57783; formula C21H26N7O17P3, charge -4; SMILES NC(=O)C1=CN([C@@H]2O[C@H](COP(=O)([O-])OP(=O)([O-])OC[C@H]3O[C@@H](n4cnc5c(N)ncnc54)[C@H](OP(=O)([O-])[O-])[C@@H]3O)[C@@H](O)[C@H]2O)C=CC1
- H(+) [hydron]: CHEBI:15378; formula H, charge 1; SMILES [H+]
Reaction SMILES (left to right): CC(C)O.NC(=O)C1=CC=C[N+]([C@@H]2O[C@H](COP(=O)([O-])OP(=O)([O-])OC[C@H]3O[C@@H](N4C=NC5=C4N=CN=C5N)[C@H](OP(=O)([O-])[O-])[C@@H]3O)[C@@H](O)[C@H]2O)=C1>>CC(C)=O.NC(=O)C1=CN([C@@H]2O[C@H](COP(=O)([O-])OP(=O)([O-])OC[C@H]3O[C@@H](N4C=NC5=C4N=CN=C5N)[C@H](OP(=O)([O-])[O-])[C@@H]3O)[C@@H](O)[C@H]2O)C=CC1.[H+]
Status: approved, chemically balanced.
Specific form of: a secondary alcohol + NADP(+) = a ketone + NADPH + H(+) (RHEA:19257)

Enzymes curated in Swiss-Prot (4 proteins, 4 organisms):
- Clostridium beijerinckii (Clostridium MP): adh (P25984; experimental; PMID:20102159, PMID:8349550)
- Entamoeba histolytica (strain ATCC 30459 / HM-1:IMSS / ABRM): ADH1 (P35630; experimental; PMID:20102159)
- Thermoanaerobacter brockii (Thermoanaerobium brockii): adh (P14941; experimental; PMID:20102159)
- Mycoplasmoides pneumoniae (strain ATCC 29342 / M129 / Subtype 1) (Mycoplasma pneumoniae): adh (P75214)

Literature: PMID:8349550, PMID:20102159

Enzyme classification: EC 1.1.1.80, isopropanol dehydrogenase (NADP(+))
Gene Ontology function: GO:0050009 isopropanol dehydrogenase (NADP+) activity
Cross-references: MetaCyc ISOPROPANOL-DEHYDROGENASE-NADP%2b-RXN; KEGG R01550
Rhea entry RHEA:21792.
